Caption: Functional SNPs in the lignin biosynthesis pathway of P. trichocarpa in three representative genotypes.Distribution of SNPs in three representative genotypes which have a low (RGR = 0.04), average (RGR = 7.25), and high (RGR = 15.96) growth rate. Metabolite names are shown in blue, gene IDs in black and corresponding enzymes in orange. Activating SNPs are marked in green and inactivating SNPs in red below the gene that they feature in. The net fold‐change in flux (increase/decrease) through a reaction due to SNPs is given next to it, with a flux increase shown in green with an upward arrow and a flux decrease shown in red with a downward arrow. CCoAMT, caffeoyl‐CoA O‐methyltransferase; CCR, cinnamoyl‐CoA reductase; F5H, ferulate 5‐hydroxylase; HCT, shikimate hydroxycinnamoyltransferase; PAL, phenylalanine ammonia‐lyase.
Paper: SNPeffect: identifying functional roles of SNPs using metabolic networks. Debolina Sarkar, et al. Plant J. 2020 Jul;103(2):512-531. PMC9328443, F4
Pathway figure: SNPeffect: identifying functional roles of SNPs using metabolic networks
